Organism: Pseudomonadaceae
Source: RegPrecise 3
Regulator type: Transcription factor
Genomes: Azotobacter vinelandii AvOP (1 genes); Pseudomonas fluorescens Pf-5 (3 genes); Pseudomonas syringae pv. tomato str. DC3000 (5 genes); Pseudomonas entomophila L48 (3 genes)
Most common sites: ATAATGTCAGACAACCT, AGTTAGTCTGACAACCT, CTATTGTCTGACAACCT, ATGTTGTCAGACAACCT, AGGTTGTCAGACAACCT, TGATTGTCTGACAACAG

Regulated gene orthologs, most conserved first:
- sdaR (Predicted regulator of D-glucarate/D-galactarate utilization, GntR family): 4 of 4 genomes (Avin_26860, PFL_2433, PSPTOA0035, PSEEN1737)
- COG579 (2-hydroxyglutarate dehydrogenase): 3 of 4 genomes (PFL_2432, PSPTO_B0042, PSEEN1736)
- sdaP (Predicted glucarate/galactarate transporter, MFS superfamily): 3 of 4 genomes (PFL_2431, PSPTO_B0043, PSEEN1735)

Regulog: SdaR - Pseudomonadaceae
Biological process: Glucarate utilization; Galactarate utilization
Regulator family: GntR/Others
